Regulon: L19_leader regulon
Species: Streptococcus sanguinis SK36
Database: RegPrecise 3
Biological process: Ribosome biogenesis
Regulator family: RF00556
Regulog: L19_leader - Streptococcaceae
Regulator type: RNA regulatory element
Size: 1 genes in 1 operons
Method: comparative genomics reconstruction; positions are relative to the first gene's start codon

Regulated operons:
Operon rplS
  Element: ACGACTAATCCGCTG... at -20 (score 25.4)
  rplS (SSA_1265): LSU ribosomal protein L19p
